SynGO synapse annotation of Mctp
Organism: Drosophila melanogaster
Type: Gene Ontology causal activity model
Rationale: Fig 2A, 2D: An analysis of baseline transmission in response to single action potential stimulation revealed that loss of MCTP function results in a significant deficit in presynaptic release. Indeed, altered baseline transmission and short-term plasticity can be observed in mctp mutants (Fig 5) Fig 9. MCTP mutation does not result in a defect in the SV size, diameter or vesicle distance to T-bar or active zone length, and the defect indeed lies in SV exocytosis. 18/01/2021 Dnyanada: Loss of MCTP does not lead to complete abrogation of synaptic vesicle exocytosis, but impacts the process. Based on this, the "regulate" box was ticked.. Experimental description: Drosophila stocks were raised at 25°C on standard food...
Gene products: Mctp

Annotated activities:
1. activity of Mctp [electrophysiology assay, knockout: PMID 28485711]
   part of: synaptic vesicle exocytosis (occurs in neuromuscular junction) [PMID 28485711]